RET
Organism: Homo sapiens
Identifier: P07949
Protein name: Proto-oncogene tyrosine-protein kinase receptor Ret

Regulation collected from pathway and interaction resources:
RET (Proto-oncogene tyrosine-protein kinase receptor Ret) activates RET [BioGRID, DIP, HINT, HPRD, HPRD-phos, Kinexus, PhosphoSite, SIGNOR, dbPTM, iPTMnet, phosphoELM; PMID 12787916, 20473317, 16928683, 20117004, 31118272, 32292556, 33161056, 34917254, 10445857, 14711813, 8621380, 11121408, 15588985, 11470823, 11713247, 11886862, 14766744, 14981541, 15677445, 10919641, 10995764, 11002419, 11360177, 11520496, 12527893, 12771945, 15286081, 20682772, 8663426, 11061555, 16778204]
GDNF (Glial cell line-derived neurotrophic factor) activates RET [CellTalkDB, Fantom5, HINT, HPMR, HPRD, REACH, Ramilowski2015, Reactome, SIGNOR, STRING, SignaLink3, Sparser, Wang, connectomeDB2020, iTALK; PMID 14514671, 8674117, 9182803, 9482105, 31535977, 11106404, 22751117, 23429478, 25675305, 25684228, 23331499]
NRTN (Neurturin) activates RET [CellTalkDB, EMBRACE, Fantom5, HINT, HPMR, HPRD, Ramilowski2015, Reactome, SIGNOR, Wang, connectomeDB2020, iTALK; PMID 91828039192898, 9182803, 9192898, 31535977, 919]
PRKACA (cAMP-dependent protein kinase catalytic subunit alpha) inhibits (majority of sources) or activates RET [Kinexus, NCI-PID, PhosphoSite, SIGNOR, Wang, iPTMnet, phosphoELM; PMID 11886862, 15966897, 17050626, 20682772]
SRC (Proto-oncogene tyrosine-protein kinase Src) activates RET [BioGRID, HPRD, Kinexus, Li2012, NetworKIN, PhosphoSite, SPIKE, Wang, iPTMnet, phosphoELM; PMID 10070972, 11713247, 17570479, 16189514]
CBL (E3 ubiquitin-protein ligase CBL) inhibits RET [HINT, HPRD, IntAct, SPIKE, Wang; PMID 12727845, 15677445, 28794017]
PTK2 (Focal adhesion kinase 1) activates RET [HPRD, PhosphoPoint, PhosphoSite, RLIMS-P, SIGNOR, iPTMnet, phosphoELM; PMID 16153436, 21454698, 25409876]
PTPRJ (Receptor-type tyrosine-protein phosphatase eta) inhibits RET [DEPOD, Kinexus, SIGNOR; PMID 16778204, 11713247, 11886862]
ARTN (Artemin) activates RET [CellTalkDB, EMBRACE, Fantom5, HINT, HPMR, Ramilowski2015, Reactome, Wang, connectomeDB2020, iTALK; PMID 9883723, 31535977]
GDF15 (Growth/differentiation factor 15) acts on RET [CellTalkDB, HINT; PMID 28846099, 31535977]
SOX10 (Transcription factor SOX-10) activates RET [SPIKE; PMID 11032856, 12668617]
CBLB (E3 ubiquitin-protein ligase CBL-B) inhibits RET [HPRD, Wang; PMID 16525057]
CBLC (E3 ubiquitin-protein ligase CBL-C) inhibits RET [SIGNOR, Wang; PMID 24466333]
MAPK1 (Mitogen-activated protein kinase 1) acts on RET [HPRD, PhosphoPoint; PMID 16153436]
MAPK14 (Mitogen-activated protein kinase 14) acts on RET [HPRD, PhosphoPoint; PMID 16153436]
MAPK3 (Mitogen-activated protein kinase 3) acts on RET [HPRD, PhosphoPoint; PMID 16153436]
MAPK8 (Mitogen-activated protein kinase 8) acts on RET [HPRD, PhosphoPoint; PMID 16153436]
MET (Hepatocyte growth factor receptor) acts on RET [Cellinker; PMID 28536399]
PRKCA (Protein kinase C alpha type) acts on RET [PhosphoSite, iPTMnet; PMID 22128160]
PSPN (Persephin) activates RET [CellTalkDB, Fantom5, HPMR, Ramilowski2015, Reactome, Wang, connectomeDB2020, iTALK; PMID 11116144]
PTPRF (Receptor-type tyrosine-protein phosphatase F) inhibits RET [SIGNOR; PMID 11121408]
VEGFA (Vascular endothelial growth factor A, long form) acts on RET [CellTalkDB, Fantom5, STRING, iTALK; PMID 32196115]
VEGFB (Vascular endothelial growth factor B) acts on RET [CellTalkDB, EMBRACE, Fantom5, STRING, iTALK; PMID 32196115]
Signalling regulators without a cited paper, each activates RET: DDR2, TNK2 [PhosphoNetworks, Wang]; FGFR4, MAPK15, MAPKAPK5 [Wang]; IHH [KEGG]
Signalling regulators without a cited paper, each inhibits RET: ITCH, LGALS1, MDM2, NEDD4, NEDD4L, PIK3CG, RNF41, SMURF2, TRAF6, WWP1 [Wang]; SMURF1 [KEGG, Wang]
Signalling regulators without a cited paper, each acts on RET: MAPK9 [PhosphoPoint]
Signalling regulators without a cited paper, each activates (majority of sources) or inhibits RET: SHH [KEGG]
NKX2-1 (Homeobox protein Nkx-2.1) represses transcription of RET [ExTRI, GEREDB, TRRUST, DoRothEA confidence D; PMID 15548547, 17640327, 18081917, 19853745, 21677782]
SOX10 (Transcription factor SOX-10) induces transcription of RET [DoRothEA-A, ExTRI, PAZAR, TFactS, TFe, TRRUST, DoRothEA confidence A; PMID 11032856, 14523991, 19853745, 20977903, 21677782]
ESR1 (Estrogen receptor) induces transcription of RET [ARACNe-GTEx, ExTRI, PAZAR, ReMap, TRRUST, DoRothEA confidence A; PMID 21737465, 21947652, 22878616]
PHOX2B (Paired mesoderm homeobox protein 2B) induces transcription of RET [ExTRI, Pavlidis2021; PMID 16127999, 19853745, 21677782]
SP3 (Transcription factor Sp3) induces transcription of RET [ExTRI, GEREDB, HOCOMOCO, RegNetwork, TRED, DoRothEA confidence C; PMID 11054558, 18522535]
ASCL1 (Achaete-scute homolog 1) induces transcription of RET [Pavlidis2021; PMID 16127999]
CTNNB1 (Catenin beta-1) induces transcription of RET [TFactS; PMID 14557550]
EGR1 (Early growth response protein 1) induces transcription of RET [ExTRI, GEREDB, NTNU.Curated, PAZAR, RegNetwork, TRED, DoRothEA confidence A; PMID 12406571]
FOXA1 (Hepatocyte nuclear factor 3-alpha) induces transcription of RET [PAZAR, TRRUST, DoRothEA confidence A; PMID 21947652]
FOXP3 (Forkhead box protein P3) regulates transcription of RET [HTRIdb; PMID 20554955]
PAX2 (Paired box protein Pax-2) induces transcription of RET [ExTRI, GEREDB, NTNU.Curated; PMID 17047028]
PHOX2A (Paired mesoderm homeobox protein 2A) induces transcription of RET [Pavlidis2021; PMID 16127999]
TFAP2C (Transcription factor AP-2 gamma) induces transcription of RET [ExTRI, NTNU.Curated, PAZAR, TRRUST, DoRothEA confidence A; PMID 22878616]
TLX2 (T-cell leukemia homeobox protein 2) induces transcription of RET [ExTRI, GEREDB, Pavlidis2021; PMID 16127999]
hsa-miR-15a-5p targets the mRNA of RET [miRTarBase; PMID 23022987, 31496725]
hsa-miR-128a targets the mRNA of RET [miRTarBase; PMID 23022987]
hsa-miR-129 targets the mRNA of RET [miRTarBase; PMID 24631532]
hsa-miR-146b-5p targets the mRNA of RET [miRTarBase; PMID 38844639]
hsa-miR-195-5p targets the mRNA of RET [miRTarBase; PMID 23022987]
hsa-miR-218 targets the mRNA of RET [miRTarBase; PMID 23022987]
hsa-miR-27b targets the mRNA of RET [miRTarBase; PMID 23022987]
Small molecules without a cited paper, each acts on RET: 10113978, 11167602, 11707110, 134436906, 176870, 208908, 216239, 24826799, 25102847, 25141092, 3081361, 444795, 49806720, 5291, 5329102, 5330286, 5743, 6442177, 9823820 [CancerDrugsDB]
Phosphorylation at Thr675 by PRKCA [PhosphoSite]
Phosphorylation at Tyr687 by RET [BEL-Large-Corpus, HPRD, KEA, PhosphoSite, SIGNOR, phosphoELM; PMID 8621380, 11470823, 15212693]
Phosphorylation at Ser696 by PRKACA [KEA, NCI-PID, PhosphoSite, SIGNOR, phosphoELM; PMID 11886862, 15966897, 17050626, 20682772]
Phosphorylation at Tyr806 by RET [HPRD, KEA, PhosphoSite, RLIMS-P, SIGNOR, phosphoELM; PMID 14711813, 19029224]
Phosphorylation at Tyr809 by RET [HPRD, KEA, PhosphoSite, SIGNOR, phosphoELM; PMID 14711813]
Phosphorylation at Tyr826 by RET [BEL-Large-Corpus, HPRD, KEA, PhosphoSite, SIGNOR, phosphoELM; PMID 8621380, 11470823, 15212693]
Phosphorylation at Tyr900 by RET [HPRD, KEA, PhosphoSite, SIGNOR, phosphoELM; PMID 14711813, 16928683]
Dephosphorylation at Tyr905 by PTPRJ [DEPOD, SIGNOR; PMID 16778204]
Phosphorylation at Tyr905 by RET [HPRD, KEA, Li2012, PhosphoSite, REACH, RLIMS-P, SIGNOR, phosphoELM; PMID 10445857, 14711813, 8621380, 11713247, 26595521]; PTPRJ [KEA, SIGNOR; PMID 11713247, 16778204]; SRC [HPRD, KEA, Li2012, PhosphoSite, phosphoELM; PMID 11713247, 17570479]; PTK2 [HPRD, PhosphoSite, SIGNOR, phosphoELM; PMID 21454698]
Phosphorylation at Tyr981 by RET [BEL-Large-Corpus, HPRD, KEA, Li2012, PhosphoSite, RLIMS-P, SIGNOR, phosphoELM; PMID 14711813, 14766744, 15212693]
Phosphorylation at Tyr1015 by RET [HPRD, KEA, Li2012, PhosphoSite, RLIMS-P, SIGNOR, phosphoELM; PMID 8621380, 11470823, 11713247, 14981541, 11061555]; PTPRJ [KEA; PMID 11713247]
Phosphorylation at Tyr1029 by RET [BEL-Large-Corpus, HPRD, KEA, PhosphoSite, SIGNOR, phosphoELM; PMID 8621380, 11470823, 14766744, 15212693]
Dephosphorylation at Tyr1062 by PTPRJ [DEPOD, SIGNOR; PMID 16778204]; PTPRF [SIGNOR; PMID 11121408]
Phosphorylation at Tyr1062 by RET [BEL-Large-Corpus, HPRD, KEA, Li2012, PhosphoSite, RLIMS-P, SIGNOR, phosphoELM; PMID 11121408, 11470823, 11886862, 14711813, 14981541, 15588985, 15677445, 8621380, 11245446, 11520496, 15212693, 20629553, 20818435, 21070764, 27226544]; PTPRJ [KEA, SIGNOR; PMID 11886862, 16778204]; PTPRF [SIGNOR; PMID 11121408]
Phosphorylation at Tyr1090 by RET [HPRD, KEA, PhosphoSite, SIGNOR, phosphoELM; PMID 14711813]
Phosphorylation at Tyr1096 by RET [BEL-Large-Corpus, HPRD, KEA, Li2012, PhosphoSite, RLIMS-P, SIGNOR, phosphoELM; PMID 11470823, 11713247, 14711813, 15677445, 8621380, 15212693]
Binding partners, no direction known: EGFR [HINT, Lit-BM-17; PMID 24658140, 25402006]; GLI1 [KEGG]; GLI3 [KEGG]; IKBKG [InnateDB, Lit-BM-17; PMID 20098747]; INO80B [KEGG]

Intercellular roles and location: adhesion, cell adhesion, cell surface, cell surface ligand, extracellular, intracellular, plasma membrane, plasma membrane transmembrane, receptor, transmembrane, transmembrane predicted
SIGNOR pathways: Thyroid cancer
SignaLink pathways: Receptor tyrosine kinase